MNXR122605: RXN-9050.c

Reaction: desoxyhemigossypol-6-methyl ether + O2 + H2O = H2O2 + 2,8-Dihydroxy-4-isopropyl-3-methoxy-6-methyl-1-naphthaldehyde
Mass and charge balanced.
Compounds:
- desoxyhemigossypol-6-methyl ether (MNXM11344; metacycM:CPD-9528), C16H18O3, charge 0, SMILES COC1=C(C(C)C)C2=CC(C)=CC3=C2C(=C1O)CO3
- O2 (MNXM735438; chebi:15379), O2, charge 0, SMILES O=O
- H2O (WATER; mnx:WATER), H2O, charge 0, SMILES [H]O[H]
- H2O2 (MNXM732620; chebi:16240), H2O2, charge 0, SMILES [H]OO[H]
- 2,8-Dihydroxy-4-isopropyl-3-methoxy-6-methyl-1-naphthaldehyde (MNXM8699; chebi:188638), C16H18O4, charge 0, SMILES COC1=C(O)C(C=O)=C2C(O)=CC(C)=CC2=C1C(C)C

The same reaction in each source database:
- MetaCyc RXN-9050: desoxyhemigossypol-6-methyl ether + dioxygen + H2O => hemigossypol-6-methyl ether + hydrogen peroxide
- ModelSEED rxn25329 (RXN-9050.c): H2O + O2 + desoxyhemigossypol-6-methyl ether = H2O2 + hemigossypol-6-methyl ether
